MNXR101306: reaction in the MetaNetX namespace

Reaction: UDP + N3rm2masn = UDP-N-acetyl-alpha-D-glucosamine + ((N-acetyl-D-glucosaminyl)2-(alpha-D-mannosyl)2-beta-D-mannosyl-diacetylchitobiosyl)-L-asparagine (protein)
Not balanced or not checked.

The same reaction in each source database:
- BiGG M16N6T2g: H+ + UDP C9H11N2O12P2 + N3rm2masn[g] = ((N-acetyl-D-glucosaminyl)2-(alpha-D-mannosyl)2-beta-D-mannosyl-diacetylchitobiosyl)-L-asparagine (protein) + UDP-N-acetyl-D-glucosamine
